Oxypurinol
Cricetinae, Comparative Toxicogenomics Database, MeSH D010117

Interactions in context:
- Oxypurinol inhibits the reaction [XDH protein results in increased reduction of 2-hydroxypyrimidine] (PMID 15932950)
